O-methyl-4-O-[alpha-L-fucopyranosyl-(1->3)-alpha-L-rhamnopyranosyl-(1->3)-2-O-methyl-alpha-L-rhamnopyranosyl]-hydroxybenzoate (cpd33619) in ModelSEED biochemistry

formula C27H40O15, charge 0, mass 604.604; SMILES COC(=O)c1ccc(O[C@@H]2O[C@@H](C)[C@H](O)[C@@H](O[C@@H]3O[C@@H](C)[C@H](O)[C@@H](O[C@@H]4O[C@@H](C)[C@@H](O)[C@@H](O)[C@@H]4O)[C@H]3O)[C@H]2OC)cc1; InChIKey GGHMVZUWLWTKEX-KBWADABYSA-N

MetaCyc CPD-18687

Formed in:
- GDP-beta-L-fucose + O-methyl-4-O-[alpha-L-rhamnopyranosyl-(1->3)-2-O-methyl-alpha-L-rhamnopyranosyl]-hydroxybenzoate <=> GDP + H+ + O-methyl-4-O-[alpha-L-fucopyranosyl-(1->3)-alpha-L-rhamnopyranosyl-(1->3)-2-O-methyl-alpha-L-rhamnopyranosyl]-hydroxybenzoate (rxn44258)
Consumed in:
- S-Adenosyl-L-methionine + O-methyl-4-O-[alpha-L-fucopyranosyl-(1->3)-alpha-L-rhamnopyranosyl-(1->3)-2-O-methyl-alpha-L-rhamnopyranosyl]-hydroxybenzoate <=> S-Adenosyl-homocysteine + H+ + O-methyl-4-O-[2-O-methyl-alpha-L-fucopyranosyl-(1->3)-alpha-L-rhamnopyranosyl-(1->3)-2-O-methyl-alpha-L-rhamnopyranosyl]-hydroxybenzoate (rxn42437, EC 2.1.1.M14)